# GRIP1
Organism: Homo sapiens
Identifier: Q9Y3R0
Protein name: Glutamate receptor-interacting protein 1

Regulation collected from pathway and interaction resources:
PRKD2 (Serine/threonine-protein kinase D2) acts on GRIP1 [PhosphoPoint, SPIKE; PMID 15231748]
Signalling regulators without a cited paper, each activates GRIP1: CLTC, SPEN [Cui2007, Wang]
ESR2 (Estrogen receptor beta) induces transcription of GRIP1 [HTRI, HTRIdb, DoRothEA confidence D; PMID 20034404]
PML (Protein PML) induces transcription of GRIP1 [TRRUST; PMID 23542129]
STAT6 (Signal transducer and activator of transcription 6) regulates transcription of GRIP1 [PAZAR; PMID 21828071]
Binding partners, no direction known: AR [Cui2007, HPRD, Wang; PMID 10607837]; CARM1 [BioGRID, HINT, Lit-BM-17, Wang; PMID 11983685, 17882261, 11997499]; CDK9 [Cui2007, Wang]; EP300 [HINT, Lit-BM-17, Wang; PMID 11997499, 15731352]; ESR1 [HINT, IntAct, Lit-BM-17, SPIKE, Wang; PMID 17545996, 17932106, 9773983]; IRF3 [HPRD, Lit-BM-17, SPIKE; PMID 16362036]; NR3C1 [HPRD, SPIKE; PMID 16362036]; PPARG [HINT, Lit-BM-17; PMID 11027271, 17704298]; PRLHR [DOMINO, SPIKE; PMID 11641419]; PSMB9 [Lit-BM-17, SPIKE; PMID 16957778]; SMAD2 [Cui2007, Wang]; SMAD3 [Cui2007, Wang]; SMAD4 [Cui2007, Wang]; SRC [Cui2007, Wang]; STAMBPL1 [Cui2007, Wang]; THRA [HINT, Lit-BM-17; PMID 10379889, 9849963]

Intercellular roles and location: intracellular
NetPath pathways: Brain-derived neurotrophic factor (BDNF)